vps28 (ZFIN:ZDB-GENE-040426-1527)
Organism: Danio rerio
Type: Gene Ontology causal activity model

Annotated activities:
- vps28 acts causally upstream of or within retina development in camera-type eye [mutant phenotype: PMID 30624971]